anthramycin biosynthetic gene cluster from Streptomyces refuineus subsp. thermotolerans (MIBiG BGC0000303)

Organism: Streptomyces refuineus subsp. thermotolerans (NCBI taxon 223297)
Biosynthetic class: NRPS, Type I
Locus: EU195114.1
Annotation: completeness unknown, quality questionable.

Compounds
- anthramycin: C16H17N3O4, 315.1219 Da; SMILES CC1=C(O)C2=C(C=C1)C(=O)N1C=C(CC1C(O)N2)\C=C\C(N)=O; bioactivity: antibacterial, antifungal, cytotoxic; database ids npatlas:NPA08987, pubchem:5311005

Genes, in cluster order
- ABW71832.1 (620 aa, - strand): putative amidotransferase. predicted role: biosynthetic, additional; domains GATase_7, Asn_synthase
- ABW71833.1 (500 aa, - strand): putative aldehyde dehydrogease. predicted role: biosynthetic, additional; domains Aldedh
- ABW71834.1 (354 aa, - strand): putative alcohol dehydrogenase. predicted role: biosynthetic, additional; domain order PKS_ER
- ABW71835.1 (410 aa, - strand): cytochrome P-450 hydroxylase. predicted role: biosynthetic, additional; domains p450
- ABW71836.1 (352 aa, - strand): methyltransferase. predicted role: biosynthetic, additional
- ABW71837.1 (621 aa, - strand): hypothetical protein. predicted role: biosynthetic, additional
- ABW71838.1 (487 aa, - strand): FAD oxidoreductase. predicted role: biosynthetic, additional
- ABW71839.1 (764 aa, + strand): drug-resistance pump. predicted role: transport
- ABW71840.1 (256 aa, + strand): putative hydroxylase/glyoxylase
- ABW71841.1 (397 aa, + strand): transporter. predicted role: transport
- ABW71842.1 (89 aa, + strand): hypothetical protein
- ABW71843.1 (169 aa, + strand): putative L-DOPA 2,3-dioxygenase
- ABW71844.1 (302 aa, + strand): putative L-tyosine 3-hydroxylase
- ABW71845.1 (297 aa, + strand): hypothetical protein. predicted role: biosynthetic, additional
- ABW71846.1 (276 aa, + strand): hypothetical protein
- ABW71847.1 (413 aa, + strand): putative kynureninase. predicted role: biosynthetic, additional; domain order Aminotran_5
- ABW71848.1 (261 aa, + strand): putative tryptophan 2,3-dioxygenase
- ABW71849.1 (58 aa, + strand): hypothetical protein
- ABW71850.1 (347 aa, + strand): putative aromatic C-methyltransferase. predicted role: biosynthetic, additional
- ABW71851.1 (296 aa, + strand): putative aryl formamidase. predicted role: biosynthetic, additional; domains Peptidase_S9
- ABW71852.1 (600 aa, + strand): nonribosomal peptide synthetase. predicted role: biosynthetic; domain order AMP-binding - PP-binding
- ABW71853.1 (1446 aa, + strand): nonribosomal peptide synthetase. predicted role: biosynthetic; domain order Condensation_LCL - AMP-binding - PCP - TD
- ABW71854.1 (500 aa, + strand): putative kynurenine 3-monooxygenase. predicted role: biosynthetic, additional; domains DAO
- ABW71855.1 (478 aa, - strand): flavin-containing oxidoreductase. predicted role: biosynthetic, additional; domains DAO
- ABW71856.1 (273 aa, - strand): putative regulator. predicted role: regulatory

References: PMID 17584616